Reaction: IMP + GTP + L-aspartate + 2 H(+) = GDP + N6-(1,2-Dicarboxyethyl)-AMP + phosphate
Mass and charge balanced.
Compounds:
- IMP (MNXM1101868; chebi:58053), C10H11N4O8P, charge -2, SMILES O=C1NC=NC2=C1N=CN2[C@@H]1O[C@H](COP(=O)([O-])[O-])[C@@H](O)[C@H]1O
- GTP (MNXM1103553; chebi:37565), C10H12N5O14P3, charge -4, SMILES NC1=NC2=C(N=CN2[C@@H]2O[C@H](COP(=O)([O-])OP(=O)([O-])OP(=O)([O-])[O-])[C@@H](O)[C@H]2O)C(=O)N1
- L-aspartate (MNXM1364497; chebi:29991), C4H6NO4, charge -1, SMILES [NH3+][C@@H](CC(=O)[O-])C(=O)[O-]
- H(+) (MNXM1; mnx:PROTON), H, charge 1, SMILES [H+]
- GDP (MNXM1103285; chebi:58189), C10H12N5O11P2, charge -3, SMILES NC1=NC2=C(N=CN2[C@@H]2O[C@H](COP(=O)([O-])OP(=O)([O-])[O-])[C@@H](O)[C@H]2O)C(=O)N1
- N6-(1,2-Dicarboxyethyl)-AMP (MNXM1103622; keggC:C03794), C14H18N5O11P, charge 0, SMILES O=C(O)C[C@H](NC1=NC=NC2=C1N=CN2[C@@H]1O[C@H](COP(=O)(O)O)[C@@H](O)[C@H]1O)C(=O)O
- phosphate (MNXM9; chebi:43474), HO4P, charge -2, SMILES [H]OP(=O)([O-])[O-]

The same reaction in each source database:
- BiGG: N6-(1,2-Dicarboxyethyl)-AMP + GDP C10H12N5O11P2 + 2 H+ + Phosphate = L-Aspartate + GTP C10H12N5O14P3 + IMP C10H11N4O8P
- BiGG: N6-(1,2-Dicarboxyethyl)-AMP + GDP C10H12N5O11P2 + 3 H+ + Phosphate = L-Aspartate + GTP C10H12N5O14P3 + IMP C10H11N4O8P
- KEGG: GTP + IMP + L-Aspartate <=> GDP + Orthophosphate + N6-(1,2-Dicarboxyethyl)-AMP
- MetaCyc: L-aspartate + IMP + GTP => adenylosuccinate + phosphate + GDP + 2 H+
- Rhea: IMP + L-aspartate + GTP = N(6)-(1,2-dicarboxyethyl)-AMP + GDP + phosphate + 2 H(+)
- SABIO-RK: L-Aspartate + GTP + IMP = Phosphate + GDP + N6-(1,2-Dicarboxyethyl)-AMP
- ModelSEED: GTP + L-Aspartate + IMP = Phosphate + GDP + 2 H+ + Adenylosuccinate
- VMH: L-aspartate + GTP + IMP => 2 h + hydrogenphosphate + GDP + N6-(1,2-Dicarboxyethyl)-AMP

Names: Adenylosuccinate synthase; Adenylosuccinate synthase, chloroplast; IMP:L-aspartate ligase (GDP-forming); IMP-aspartate ligase; R01135; adenylosuccinate synthase; adenylosuccinate synthetase; adenylosuccinatesynthase; succino-AMP synthetase; succinoadenylic kinosynthetase; ADENYLOSUCCINATE-SYNTHASE-RXN.d
EC numbers: 6.3.4.4 (adenylosuccinate synthase)
Source identifiers: BiGG ADSS, BiGG ADSSh, KEGG R01135, MetaCyc ADENYLOSUCCINATE-SYNTHASE-RXN, Rhea 15753, SABIO-RK 228, ModelSEED rxn00838, ModelSEED rxn27686, VMH ADSS
MetaNetX MNXR192666
